Renin–Angiotensin-Aldosterone System, Nitric Oxide, and Hydrogen Sulfide at the Crossroads of Hypertension and COVID-19: Racial Disparities and Outcomes
The Renin–Angiotensin-Aldosterone System, Nitric Oxide, and Hydrogen Sulfide at the Crossroads of Hypertension and COVID-19: Racial Disparities and Outcomes. Tara Ranjbar, et al. Int J Mol Sci. 2022 Nov;23(22):13895. PMC9699619, F3

NO and H2S applications in COVID-19. NO and H2S are antiviral agents with promise for inhibiting SARS-CoV-2 infection through interference with entry, replication, and release. Both gasotransmitters also have potential applications in later-stage management of COVID-19. NO and H2S demonstrate the ability to inhibit leukocyte adhesion to the endothelium, reduce levels of pro-inflammatory cytokines, curtail excessive iNOS activity, and overall reduce inflammatory damage. These properties, combined with their vaso- and bronchodilator actions in the pulmonary system, serve to reduce the need for mechanical ventilation and alleviate respiratory compromise. Additionally, NO and H2S downregulate the classical RAAS signaling pathway and its related pro-inflammatory shift by inhibiting Ang II and AT1R. As a result, NO and H2S may have significant potential in the management of COVID-19, a disease recognized for causing hyperinflammatory conditions and respiratory compromise and for having greater severity where the RAAS is imbalanced. Abbreviations: Ang II, angiotensin II; AT1R, angiotensin II type 1 receptor; COVID-19; coronavirus disease 2019; H2S, hydrogen sulfide; NO, nitric oxide; RAAS, renin–angiotensin–aldosterone system; SARS-CoV-2, severe acute respiratory syndrome coronavirus 2.

Text mining of the figure suggests these Mus musculus genes: Mv, Ace, Ace2, Ang5, Ang4, Ang6, Ang3, Ang2
